1-Methyl-4-phenylpyridinium
Chlorocebus aethiops, Comparative Toxicogenomics Database, MeSH D015655

Effects on cell and tissue processes:
- 1-Methyl-4-phenylpyridinium affects ATP metabolic process, in COS Cells (PMID 32949729)
- [1-Methyl-4-phenylpyridinium affects ATP metabolic process] which results in decreased abundance of Adenosine Triphosphate, in COS Cells (PMID 32949729)
- 1-Methyl-4-phenylpyridinium results in increased negative regulation of cell population proliferation, in COS Cells (PMID 32949729)
